A biochemical reaction

Equation:
ATP + CDP <=> ADP + CTP

Compounds:
* ATP (C00002, C10H16N5O13P3)
* ADP (C00008, C10H15N5O10P2)
* CTP (C00063, C9H16N3O14P3)
* CDP (C00112, C9H15N3O11P2)

Substrate-product pairs:
* ATP / ADP (RC00002)
* CTP / CDP (RC00002)

Pathways:
* Pyrimidine metabolism (map00240)
* Metabolic pathways (map01100)
* Nucleotide metabolism (map01232)
* Biosynthesis of cofactors (map01240)

Modules:
* Pyrimidine ribonucleotide biosynthesis, UMP => UDP/UTP,CDP/CTP (M00052)

Name of this reaction: ATP:CDP phosphotransferase
KEGG reaction R00570

Enzymes:
* nucleoside-diphosphate kinase (EC 2.7.4.6)

Orthologs:
* nucleoside-diphosphate kinase (ndk, NME, K00940): human NME6, NME7, NME1, NME2, NME3, NME4, NME1-NME2, NME5; budding yeast YNK1; Arabidopsis NDPK1, NDPK3, AT4G23900, NDPK2; E. coli ndk
* adenylate/nucleoside-diphosphate kinase (AK9, K18533): human AK9

Cross-references:
* RHEA: 25240
